Organism: Methanococcoides burtonii (strain DSM 6242 / NBRC 107633 / OCM 468 / ACE-M)

Member: 5'-deoxyadenosine deaminase, gene dadD (Mbur_1182), UniProt Q12WS1, EC 3.5.4.41, 3.5.4.31, 3.5.4.4, 3.5.4.28
  5'-deoxyadenosine + H2O + H(+) => 5'-deoxyinosine + NH4(+) [RHEA:42892]
  S-adenosyl-L-homocysteine + H2O + H(+) => S-inosyl-L-homocysteine + NH4(+) [RHEA:20716]
  S-methyl-5'-thioadenosine + H2O + H(+) => S-methyl-5'-thioinosine + NH4(+) [RHEA:25025]
  adenosine + H2O + H(+) => inosine + NH4(+) [RHEA:24408]
  Cofactors: Zn(2+)
  Evidence for the pathway: by sequence model

Sub-pathway: S-adenosyl-L-methionine from L-methionine
Step 1 of 1: S-adenosylmethionine synthase, gene mat (Mbur_1330), UniProt Q12WC8, EC 2.5.1.6
  L-methionine + ATP + H2O = S-adenosyl-L-methionine + phosphate + diphosphate [RHEA:21080]
  Cofactors: Mg(2+)
  Evidence for the pathway: by sequence model

Pathway: S-adenosyl-L-methionine biosynthesis (amino-acid biosynthesis) in Methanococcoides burtonii (strain DSM 6242 / NBRC 107633 / OCM 468 / ACE-M).
